Pathway: L-arginine biosynthesis
Organism: Aspergillus clavatus (strain ATCC 1007 / CBS 513.65 / DSM 816 / NCTC 3887 / NRRL 1 / QM 1276 / 107)

Class: Amino-acid biosynthesis

Sub-pathway: L-ornithine and N-acetyl-L-glutamate from L-glutamate and N(2)-acetyl-L-ornithine (cyclic)
Step 1 of 1: Arginine biosynthesis bifunctional protein ArgJ, mitochondrial, gene ACLA_012400, UniProt A1CAP4, EC 2.3.1.35, 2.3.1.1
  N(2)-acetyl-L-ornithine + L-glutamate = N-acetyl-L-glutamate + L-ornithine [RHEA:15349]
  L-glutamate + acetyl-CoA = N-acetyl-L-glutamate + CoA + H(+) [RHEA:24292]
  Location: Mitochondrion matrix
  Function: Catalyzes two activities which are involved in the cyclic version of arginine biosynthesis: the synthesis of acetylglutamate from glutamate and acetyl-CoA, and of ornithine by transacetylation between acetylornithine and glutamate.
  Evidence for the pathway: by sequence model

Sub-pathway: N(2)-acetyl-L-ornithine from L-glutamate
Step 1 of 4: Arginine biosynthesis bifunctional protein ArgJ, mitochondrial, gene ACLA_012400, UniProt A1CAP4, EC 2.3.1.35, 2.3.1.1
  N(2)-acetyl-L-ornithine + L-glutamate = N-acetyl-L-glutamate + L-ornithine [RHEA:15349]
  L-glutamate + acetyl-CoA = N-acetyl-L-glutamate + CoA + H(+) [RHEA:24292]
  Location: Mitochondrion matrix
  Evidence for the pathway: by sequence model
Step 1 of 4: Amino-acid acetyltransferase, mitochondrial, gene arg2, UniProt A1C6J2, EC 2.3.1.1
  L-glutamate + acetyl-CoA = N-acetyl-L-glutamate + CoA + H(+) [RHEA:24292]
  Location: Mitochondrion
  Function: N-acetylglutamate synthase involved in arginine biosynthesis.

Sub-pathway: carbamoyl phosphate from bicarbonate
Step 1 of 1: Carbamoyl phosphate synthase arginine-specific small chain, gene cpa1, UniProt A1CA18, EC 6.3.5.5
  hydrogencarbonate + L-glutamine + 2 ATP + H2O = carbamoyl phosphate + L-glutamate + 2 ADP + phosphate + 2 H(+) [RHEA:18633]
  L-glutamine + H2O = L-glutamate + NH4(+) [RHEA:15889]
  Location: Mitochondrion matrix
  Evidence for the pathway: by similarity
